Indoramin
Cricetinae, Comparative Toxicogenomics Database, MeSH D007217

Indoramin binds to protein:
- ADRA1B (PMID 7536677)
